MNXR143880: reaction in the MetaNetX namespace

Reaction: UDP + sesaminol 2-O-beta-D-gentiobioside + H(+) = sesaminol 2-O-beta-D-glucoside + UDP-alpha-D-glucose
Mass and charge balanced.
Compounds:
- UDP (MNXM1102128; chebi:58223), C9H11N2O12P2, charge -3, SMILES O=C1C=CN([C@@H]2O[C@H](COP(=O)([O-])OP(=O)([O-])[O-])[C@@H](O)[C@H]2O)C(=O)N1
- sesaminol 2-O-beta-D-gentiobioside (MNXM114387; chebi:145785), C32H38O17, charge 0, SMILES OC[C@H]1O[C@@H](OC[C@H]2O[C@@H](OC3=CC4=C(C=C3[C@H]3OC[C@H]5[C@@H]3CO[C@@H]5C3=CC5=C(C=C3)OCO5)OCO4)[C@H](O)[C@@H](O)[C@@H]2O)[C@H](O)[C@@H](O)[C@@H]1O
- H(+) (MNXM1; mnx:PROTON), H, charge 1, SMILES [H+]
- sesaminol 2-O-beta-D-glucoside (MNXM114426; chebi:145784), C26H28O12, charge 0, SMILES OC[C@H]1O[C@@H](OC2=CC3=C(C=C2[C@H]2OC[C@H]4[C@@H]2CO[C@@H]4C2=CC4=C(C=C2)OCO4)OCO3)[C@H](O)[C@@H](O)[C@@H]1O
- UDP-alpha-D-glucose (MNXM1364019; chebi:58885), C15H22N2O17P2, charge -2, SMILES O=C1C=CN([C@@H]2O[C@H](COP(=O)([O-])OP(=O)([O-])O[C@H]3O[C@H](CO)[C@@H](O)[C@H](O)[C@H]3O)[C@@H](O)[C@H]2O)C(=O)N1
EC numbers: 2.4.1

The same reaction in each source database:
- MetaCyc RXN-13819: UDP-alpha-D-glucose + (+)-sesaminol 2-O-beta-D-glucoside => (+)-sesaminol 2-O-beta-D-gentiobioside + UDP + H+
- ModelSEED rxn47697: UDP-glucose + (+)-sesaminol 2-O-beta-D-glucoside = UDP + (+)-sesaminol 2-O-beta-D-gentiobioside
